phactr1 (ZFIN:ZDB-GENE-101230-3)
Organism: Danio rerio
Type: Gene Ontology causal activity model

Annotated activities:
- phactr1 acts causally upstream of or within vasculature development [mutant phenotype: PMID 27792790]